Thiourea
organism not stated, Comparative Toxicogenomics Database, MeSH D013890

Thiourea analog results in decreased activity of protein:
- ACHE, BCHE (PMID 28117934)
- NOS1 (PMID 14628448)

Effects on cell and tissue processes:
- Thiourea inhibits the reaction [Idarubicin results in increased DNA catabolic process] (PMID 19183515)
